4 reactions in ModelSEED biochemistry, ordered through shared intermediates.

1. H+ + L-Sorbose 1P + NADH-P-OR-NOP <=> D-glucitol 6-phosphate + NAD-P-OR-NOP
  R262-RXN.c, rxn20698; EC 1.1.1.-
2. NAD + D-glucitol 6-phosphate <=> NADH + H+ + beta-D-Fructose 6-phosphate
  D-Mannitol-1-phosphate:NAD+ 5-oxidoreductase, rxn15354; EC 1.1.1.140; dG'0 0.1 +/- 1.7 kcal/mol (openTECR)
3. NADH + H+ + L-Sorbose 1P <=> NAD + D-glucitol 6-phosphate
  R262-RXN.c.metaexp.NAD_NADH, rxn37015; EC 1.1.1.-; dG'0 -7.1 +/- 0.6 kcal/mol (eQuilibrator)
4. NAD + D-glucitol 6-phosphate <=> NADH + H+ + CPD-15709
  unnamed reaction, rxn45369; EC 1.1.1.140; dG'0 7.0 +/- 0.6 kcal/mol (eQuilibrator)

Name of this MetaCyc pathway: L-sorbose degradation
Classes: Sugar Degradation; Carbohydrate Degradation; Degradation/Utilization/Assimilation
Contains: D-sorbitol degradation II